Relations of Homo sapiens RPLP1P4 in Comparative Toxicogenomics Database, through Pathway Commons

RPLP1P4 is affected by chloropicrin [PMID 26352163].